One subsystem of Lesiczka2024 - Genome-scale metabolic model of Rickettsia helvetica (BioModels MODEL2404170002), a genome-scale metabolic model of Rickettsia helvetica: 10 reactions and 3 genes.
The model assigns no subsystems; reactions are grouped by the KEGG pathway of their KEGG reaction, so a group may be only a fragment of its pathway.

reaction | equation | compartment | EC | gene rule | PMID
3-isopropylmalate dehydrogenase | 3-Carboxy-2-hydroxy-4-methylpentanoate + NAD+ → 3-Carboxy-4-methyl-2-oxopentanoate + H+ + NADH | cytosol | 1.1.1.85 | Ir9_Rh_00937 | -
2-Oxo-4-methyl-3-carboxypentanoate decarboxylation | 3-Carboxy-4-methyl-2-oxopentanoate + H+ → 4-Methyl-2-oxopentanoate + CO2 | cytosol | 1.1.1.85 | Ir9_Rh_00937 (can also be spontaneous) | -
Leucine transaminase | 2-Oxoglutarate + L-Leucine ⇌ 4-Methyl-2-oxopentanoate + L-Glutamate | cytosol | 2.6.1.42, 2.6.1.6, 2.6.1.67 | Ir9_Rh_01219 | -
Leucine transaminase (irreversible) | 4-Methyl-2-oxopentanoate + L-Glutamate → 2-Oxoglutarate + L-Leucine | cytosol | 2.6.1.42, 2.6.1.6, 2.6.1.67 | Ir9_Rh_01219 | -
Isoleucine transaminase | 2-Oxoglutarate + L-Isoleucine ⇌ (S)-3-Methyl-2-oxopentanoate + L-Glutamate | cytosol | 2.6.1.42 | Ir9_Rh_01219 | -
Valine transaminase | 2-Oxoglutarate + L-Valine ⇌ 3-Methyl-2-oxobutanoate + L-Glutamate | cytosol | 2.6.1.42, 2.6.1.6 | Ir9_Rh_01219 | -
2-isopropylmalate synthase | 3-Methyl-2-oxobutanoate + Acetyl-CoA + H2O → 3-Carboxy-3-hydroxy-4-methylpentanoate + CoA + H+ | cytosol | 2.3.3.13 | - | -
2-isopropylmalate hydratase | 2-Isopropylmaleate + H2O ⇌ 3-Carboxy-3-hydroxy-4-methylpentanoate | cytosol | 4.2.1.33 | - | -
3-isopropylmalate dehydratase | 3-Carboxy-2-hydroxy-4-methylpentanoate ⇌ 2-Isopropylmaleate + H2O | cytosol | 4.2.1.33 | - | -
L-threonine deaminase | L-Threonine → 2-Oxobutanoate + Ammonium | cytosol | 4.3.1.19 | Ir9_Rh_01261 | -

Genes: Ir9_Rh_01219, Ir9_Rh_00937, Ir9_Rh_01261

Subsystem: Valine, leucine and isoleucine biosynthesis